Molecular Mechanisms of New Bone Formation in Axial Spondyloarthritis
Molecular Mechanisms of New Bone Formation in Axial Spondyloarthritis. Kalliopi Klavdianou, et al. Mediterr J Rheumatol. 2022 Mar;33(Suppl 1):115-125. PMC9450187, F1

Wnt signalling pathway and serotonin in bone formation. A Wnt ligand binds to Frizzled (Fz)/LRP5/6 coreceptor complex and β-catenin degradation complex is destabilized. β-catenin accumulates to cytoplasm and enters the nucleus. In the nucleus, β-catenin along with TCF/LEF regulates the transcription of Wnt target genes leading to differentiation of mesenchymal cells to osteoblasts. Dkk-1 and sclerostin inhibit the pathway.Peripheral serotonin is produced in the duodenum by Tph1. Free serum serotonin binds to its receptor Htr1b on osteoblasts. The binding leads to decreased CREB phosphorylation and subsequently to reduced transcription of cell proliferation genes such as Cyclin D1(CycD1), resulting in decreased osteoblast proliferation.

Candidate Homo sapiens genes, from OCR of the figure and alias matching: LRP6, LRP5, CTNNB1, HTR1B, TPH1
